Organism: Bacillus anthracis

Member: Glycerol-3-phosphate dehydrogenase [NAD(P)+], gene gpsA (BA_1526), UniProt Q81SW8, EC 1.1.1.94
  dihydroxyacetone phosphate + NADH + H(+) => sn-glycerol 3-phosphate + NAD(+) [RHEA:11092]
  dihydroxyacetone phosphate + NADPH + H(+) => sn-glycerol 3-phosphate + NADP(+) [RHEA:11096]
  Location: Cytoplasm
  Function: Catalyzes the reduction of the glycolytic intermediate dihydroxyacetone phosphate (DHAP) to sn-glycerol 3-phosphate (G3P), the key precursor for phospholipid synthesis.
  Evidence for the pathway: by sequence model
Member: Heptaprenylglyceryl phosphate synthase, gene pcrB (BA_0304), UniProt Q81ZG3, EC 2.5.1.n9
  sn-glycerol 1-phosphate + all-trans-heptaprenyl diphosphate = 3-heptaprenyl-sn-glycero-1-phosphate + diphosphate [RHEA:33495] PMID:21761520
  Cofactors: Mg(2+)
  Evidence for the pathway: by sequence model

Pathway: glycerophospholipid metabolism (membrane lipid metabolism) in Bacillus anthracis.
